Estra-1,3,5(10)-triene-3,17beta-diol 3-phosphate
KEGG compound C15424
Also called: Estra-1,3,5(10)-triene-3,17beta-diol 3-(dihydrogen phosphate); 17beta-Estradiol 3-phosphate

Properties:
  Formula: C18H25O5P
  Exact mass: 352.144
  Mol weight: 352.3619

Cross-references:
  PubChem: 17396421
  ChEBI: 79925
  NIKKAJI: J1.937.960D
